Canonical (left) and noncanonical (right) WNT signaling pathways
Signaling in Cell Differentiation and Morphogenesis. M. Albert Basson. Cold Spring Harb Perspect Biol. 2012 Jun;4(6):a008151. PMC3367549, Figure 2

Canonical (left) and noncanonical (right) WNT signaling pathways. In the absence of WNT signaling, the effector of canonical WNT signaling, β-catenin is found complexed in the cytoplasm with a destruction complex containing Axin and GSK3β. GSK3β phosphorylates β-catenin, which results in its targeting to and degradation by the proteasome. The binding of canonical WNT ligands to Frizzled (Fz) and LRP5/6 receptors results in the phosphorylation of LRP5/6 through the action of Dishevelled (Dsh). Phosphorylated LRP5/6 recruits Axin away from the destruction complex, liberating β-catenin that accumulates in the cytoplasm and translocates to the nucleus, where it interacts with transcriptional regulators of the TCF/LEF family to alter gene expression. AKT and PKC downstream from RTK signaling may inhibit the activity of the β-catenin destruction complex to promote β-catenin signaling. Noncanonical WNT/Ca2+signaling is initiated by the activation of PLC, probably through trimeric G-proteins such as Gbg. The release of Ca2+ results in the activation of NFAT (nuclear factor associated with T cells) transcription factors through calcineurin (Cn). Other downstream transcription factors (TFs) are activated by PKC and CaMKII. A Wnt/planar cell polarity pathway involves Diego (Dgo), Smurf, and Par6, which through cross-inhibitory interactions with Van Gogh-like (Vangl)-Prickle (Pk) complexes regulate planar cell polarity.

Possible Homo sapiens genes, matched automatically to the figure's text: LRP6, LRP5, GSK3B, DAAM1, CTNNB1, RHO, FOS, JUN
